A biochemical reaction

Equation:
Kanamycin A + Carbamoyl phosphate + ATP + H2O <=> 6''-O-Carbamoylkanamycin A + AMP + Diphosphate + Orthophosphate

Compounds:
- H2O (C00001, H2O)
- ATP (C00002, C10H16N5O13P3)
- Orthophosphate (C00009, H3PO4)
- Diphosphate (C00013, H4P2O7)
- AMP (C00020, C10H14N5O7P)
- Carbamoyl phosphate (C00169, CH4NO5P)
- Kanamycin A (C01822, C18H36N4O11)
- 6''-O-Carbamoylkanamycin A (C20699, C19H37N5O12)

Substrate-product pairs:
- Kanamycin A / 6''-O-Carbamoylkanamycin A (RC00041)

Pathways:
- Neomycin, kanamycin and gentamicin biosynthesis (map00524)
- Biosynthesis of secondary metabolites (map01110)

The reaction described above: kanamycin-A:carbamoyl-phosphate ligase (AMP,phosphate-forming)
KEGG reaction R10768

Enzymes:
- nebramycin 5' synthase (EC 6.1.2.2)

Orthologs:
- nebramycin 5' synthase (tobZ, K20579)
